IL3RA (Homo sapiens): relations recorded in Comparative Toxicogenomics Database
Gene-to-gene relations here were derived automatically, often by joining two papers through a shared chemical. They need not mean that one gene acts on the other.

IL3RA has its state changed by ABCC1 [PMID 12018890, 23052202, 26598702]; AQP9 [PMID 15336539, 16968895, 19100828, 23563754, 25953102, 26598702]; CSF3 [PMID 22940758, 26598702]; SLC2A1 [PMID 17064664, 26598702].
IL3RA is affected by 2-naphthylamine [PMID 18247414]; Arsenic Trioxide [PMID 24791595, 26598702]; CGP 52608 [PMID 28238834]; Copper [PMID 30911355]; MeIQx [PMID 20816883]; Mercury [PMID 16823088]; N(alpha)-methyl-L-tryptophan [PMID 31054353]; Nicotine [PMID 18247414]; antimycin A [PMID 33770205]; aristolochic acid A [PMID 33212167]; benzo[a]pyrene [PMID 18247414]; bis(2-ethylhexyl) phthalate [PMID 31163220]; butanal [PMID 26079696]; cadmium dichloride [PMID 33453195, 33770205]; chelator [PMID 30911355]; cisplatin [PMID 21791302]; disodium selenite [PMID 18175754]; hydroquinone O-beta-D-glucopyranoside [PMID 17103032]; panobinostat [PMID 21791302, 33770205]; rotenone [PMID 29955902]; tacedinaline [PMID 33770205]; urethane [PMID 28818685].
IL3RA is in a complex with RORA.